an acylceramide (cpd45020) in ModelSEED biochemistry

formula C44H82NO5R2, charge 0; SMILES *[C@@H](O)[C@H](CO)NC(=O)CCCCCCCCCCCCCCCCCCCCCC*OC(=O)CCCCCCC/C=C\C/C=C\CCCCC

Synonyms: a linoleate-esterified acylceramide

MetaCyc Linoleate-Acylceramides

Formed in:
- Triglyceride + an ultra-long-chain omega-hydroxyceramide <=> Diacylglycerides + an acylceramide (rxn60672)
Consumed in:
- O2 + an acylceramide <=> a (9R)-HPODE-acylceramide (rxn58089)